Reaction: thiocyanate + H(+) + indole-3-methanol = indolylmethylisothiocyanate + H2O
Mass and charge balanced.

The same reaction in each source database:
- ModelSEED: H2O + indol-3-ylmethylisothiocyanate = H+ + Thiocyanate + indole-3-carbinol

Names: RXNQT-4352.c

Source identifiers: ModelSEED rxn27076
MetaNetX MNXR177971
